Pathway: glycine biosynthesis
Organism: Staphylococcus aureus (strain N315)

Class: Amino-acid biosynthesis

Sub-pathway: glycine from L-serine
Step 1 of 1: Serine hydroxymethyltransferase, gene glyA (SA1915), UniProt P99091, EC 2.1.2.1
  (6R)-5,10-methylene-5,6,7,8-tetrahydrofolate + glycine + H2O = (6S)-5,6,7,8-tetrahydrofolate + L-serine [RHEA:15481]
  Cofactors: pyridoxal 5'-phosphate
  Location: Cytoplasm
  Evidence for the pathway: by sequence model
